CD4 receptor complex
Homo sapiens, CORUM

Functions: immune response; T cell activation
Cell line: CEM cells
Purification: coimmunoprecipitation
Reference: PMID 18205604

Subunits (9):
- CD4 (CD4 molecule): T-cell surface glycoprotein CD4
- LCK (LCK proto-oncogene, Src family tyrosine kinase): Tyrosine-protein kinase Lck
- MYH9 (myosin heavy chain 9): Myosin-9
- PTPRC (protein tyrosine phosphatase receptor type C): Receptor-type tyrosine-protein phosphatase C
- PTPRCAP (protein tyrosine phosphatase receptor type C associated protein): Protein tyrosine phosphatase receptor type C-associated protein
- TFRC (transferrin receptor): Transferrin receptor protein 1
- TUBA1C (tubulin alpha 1c): Tubulin alpha-1C chain
- TUBB (tubulin beta class I): Tubulin beta chain
- VIM (vimentin): Vimentin
